# aldehyde reductase  (Aldehyde reductase, ARY, UniProt Q7PLK6)

Organism: not recorded
EC: 1.-.-.-, 1.1.1.112, 1.1.1.2, 1.1.1.21

## Reactions catalysed
L-Arabitol + NAD <=> L-Arabinose + NADH + Hydrogen Ion
D-Xylitol + NADP <=> D-Xylose + NADPH + Hydrogen Ion